succinyl-CoA + glutarate = glutaryl-CoA + succinate
Rhea reaction RHEA:67900

Left side:
- succinyl-CoA [succinyl-CoA(5−)]: CHEBI:57292; formula C25H35N7O19P3S, charge -5; SMILES CC(C)(COP(=O)([O-])OP(=O)([O-])OC[C@H]1O[C@@H](n2cnc3c(N)ncnc32)[C@H](O)[C@@H]1OP(=O)([O-])[O-])[C@@H](O)C(=O)NCCC(=O)NCCSC(=O)CCC(=O)[O-]
- glutarate [glutarate(2−)]: CHEBI:30921; formula C5H6O4, charge -2; SMILES O=C([O-])CCCC(=O)[O-]
Right side:
- glutaryl-CoA [glutaryl-CoA(5−)]: CHEBI:57378; formula C26H37N7O19P3S, charge -5; SMILES CC(C)(COP(=O)([O-])OP(=O)([O-])OC[C@H]1O[C@@H](n2cnc3c(N)ncnc32)[C@H](O)[C@@H]1OP(=O)([O-])[O-])[C@@H](O)C(=O)NCCC(=O)NCCSC(=O)CCCC(=O)[O-]
- succinate [succinate(2−)]: CHEBI:30031; formula C4H4O4, charge -2; SMILES O=C([O-])CCC(=O)[O-]
Reaction SMILES (left to right): O=C([O-])CCCC(=O)[O-].CC(C)(COP(=O)([O-])OP(=O)([O-])OC[C@H]1O[C@@H](N2C=NC3=C2N=CN=C3N)[C@H](O)[C@@H]1OP(=O)([O-])[O-])[C@@H](O)C(=O)NCCC(=O)NCCSC(=O)CCC(=O)[O-]>>CC(C)(COP(=O)([O-])OP(=O)([O-])OC[C@H]1O[C@@H](N2C=NC3=C2N=CN=C3N)[C@H](O)[C@@H]1OP(=O)([O-])[O-])[C@@H](O)C(=O)NCCC(=O)NCCSC(=O)CCCC(=O)[O-].O=C([O-])CCC(=O)[O-]
Status: approved, chemically balanced.
Cross-references: MetaCyc RXN-14724

Enzymes curated in Swiss-Prot (4 proteins, 4 organisms):
- Agrobacterium fabrum (strain C58 / ATCC 33970) (Agrobacterium tumefaciens (strain C58)): caiB, Succinate--glutarate CoA-transferase (Q7CXU0; physiological direction left-to-right; experimental; PMID:11743194)
- Homo sapiens (Human): SUGCT, Succinyl-CoA:glutarate CoA-transferase (Q9HAC7; physiological direction left-to-right and right-to-left; experimental; PMID:23893049)
- Mus musculus (Mouse): Sugct, Succinyl-CoA:glutarate CoA-transferase (Q7TNE1; physiological direction left-to-right and right-to-left; by similarity)
- Rattus norvegicus (Rat): Sugct, Succinyl-CoA:glutarate CoA-transferase (Q68FU4; physiological direction left-to-right and right-to-left; by similarity)

Literature: PMID:23893049, PMID:33154364
